Raloxifene Hydrochloride
Sparus aurata, Comparative Toxicogenomics Database, MeSH D020849

Raloxifene Hydrochloride results in decreased expression of mRNA:
- CILP2, FN1A (PMID 23036732)

Raloxifene Hydrochloride affects the expression of mRNA:
- ESR2A (PMID 23036732)

Raloxifene Hydrochloride results in increased expression of mRNA:
- ESR2B (PMID 23036732)

Effects on cell and tissue processes:
- Raloxifene Hydrochloride results in increased alkaline phosphatase activity, in Bone and Bones, Jaw (PMID 23036732)
